Data on one enzyme class from the literature (BRENDA)

Natural substrates and products:
- L-threonine + ATP + bicarbonate -> L-threonylcarbamoyladenylate + diphosphate + H2O (YrdC is an ATPase that binds L-threonine and tRNAs that respond to codons beginning with adenosine. The enzyme recognizes the heptadecamer anticodon stem and loop of tRNALysUUU); Escherichia coli [Harris 2013]
- L-threonine + ATP + bicarbonate -> L-threonylcarbamoyladenylate + diphosphate + H2O (product: threonylcarbamoyladenosine i.e. t6A); Escherichia coli [Harris 2011]
- L-threonine + ATP + bicarbonate -> L-threonylcarbamoyladenylate + diphosphate + H2O (results indicate that the universally conserved SUA5 family is involved in the biosynthesis of N6-threonylcarbamoyl adenosine; product: threonylcarbamoyladenosine i.e. t6A); Saccharomyces cerevisiae [El Yacoubi 2009]
- L-threonine + ATP + bicarbonate -> L-threonylcarbamoyladenylate + diphosphate + H2O (results indicate that the universally conserved YrdC family is involved in the biosynthesis of N6-threonylcarbamoyl adenosine; product: threonylcarbamoyladenosine i.e. t6A); Escherichia coli [El Yacoubi 2009]
- L-threonine + ATP + CO2 -> L-threonylcarbamoyl-AMP + diphosphate (catalyzed by YwlC(TsaC); product: L-threonylcarbamoyl-AMP i.e. TC-AMP, isolated by HPLC and characterized by mass spectrometry and 1H-NMR); Bacillus subtilis, Bacillus subtilis 168 [Lauhon 2012]
- L-threonylcarbamoyl-AMP + tRNA -> t6A37-tRNA (catalyzed by YdiBCE(TsaEBD), a study of RNA substrate specificity shows that tRNA(Thr) and tRNA(Lys) are modified, whereas tRNA(Phe) is not modified); Bacillus subtilis, Bacillus subtilis 168 [Lauhon 2012]

Substrates and products:
- t6A is a universally conserved tRNA modification found at position 37 in the anticodon loop of a subset of tRNA, structural studies predict an important role for t6A in translational fidelity; Escherichia coli [Deutsch 2012]
- L-threonine + ATP + bicarbonate -> L-threonylcarbamoyladenylate + diphosphate + H2O (PaSua5 and PaKEOPS together catalyse the biosynthesis of L-threonylcarbamoyladenylate i.e. t6A); Pyrococcus abyssi [Perrochia 2013]
- L-threonine + ATP + bicarbonate -> L-threonylcarbamoyladenylate + diphosphate + H2O (ScSua5 and ScKEOPS together catalyse the biosynthesis of L-threonylcarbamoyladenylate i.e. t6A); Saccharomyces cerevisiae [Perrochia 2013]
- L-threonine + ATP + bicarbonate -> L-threonylcarbamoyladenylate + diphosphate + H2O (beside YrdC, proteins YgjD, YjeE and YeaZ are necessary and sufficient for t6A biosynthesis in vitro; product: L-threonylcarbamoyladenylate i.e. t6A); Escherichia coli [Deutsch 2012]

Metals and ions:
- Mn2+ (stimulating effect, it increases the yield of the reaction to 38%); Saccharomyces cerevisiae [Perrochia 2013]
- Mn2+ (stimulating effect, it increases the yield of the reaction to 50%); Pyrococcus abyssi [Perrochia 2013]

Function:
- malfunction (the loss of SUA5 causes increased leaky scanning through AUG codons, +1 frameshifting, and nonsense suppression. In addition, the loss of SUA5 amplifies the 20S RNA virus found in Saccharomyces cerevisiae, possibly through an internal ribosome entry site-mediated mechanism); Saccharomyces cerevisiae [Lin 2010]
- physiological function (L-threonylcarbamoyladenylate is a modified nucleotide found in all tRNAs decoding codons starting with adenosine, its role is to facilitate codonanticodon pairing and to prevent frameshifting during protein synthesis); Saccharomyces cerevisiae, Pyrococcus abyssi [Perrochia 2013]
- physiological function (YrdC, with many of the properties of a putative threonylcarbamoyl transferase, most likely functions as a component of a heteromultimeric protein complex for threonylcarbamoyladenosine biosynthesis); Escherichia coli [Harris 2011]
- physiological function (t6A is a universally conserved tRNA modification found at position 37 in the anticodon loop of a subset of tRNA, structural studies predict an important role for t6A in translational fidelity); Escherichia coli [Deutsch 2012]
- physiological function (the Sua5 protein is essential for normal translational regulation in yeast); Saccharomyces cerevisiae [Lin 2010]
- physiological function (threonylcarbamoyladenosine is a universal modification found at position 37 of ANN decoding tRNAs, which imparts a unique structure to the anticodon loop enhancing its binding to ribosomes in vitro); Escherichia coli, Saccharomyces cerevisiae [El Yacoubi 2009]

Subunits:
- fluorescence quenching data indicate that YrdC recognizes the RNA substrate in a sequence-dependent manner by directly interacting with certain bases; Escherichia coli [Harris 2011]
- dimer (2 * 90500); Pyrococcus abyssi [Perrochia 2013]

Molecular weight:
- 200000 Da (recombinant PaKEOPS complex consisting of Kae1, Bud32, Cgi121 and Pcc1, gel filtration); Pyrococcus abyssi [Perrochia 2013]
- 90500 Da (theoretical mass of PaKEOPS complex); Pyrococcus abyssi [Perrochia 2013]

Temperature optimum:
- 30 °C; Saccharomyces cerevisiae [Perrochia 2013]
- 50 °C; Pyrococcus abyssi [Perrochia 2013]

Temperature range:
- 65% of activity still retained at 73°C; Pyrococcus abyssi [Perrochia 2013]

Cloning:
- a polycistronic sequence containing the genes encoding the PaKEOPS protein subunits Kae, Bud32, Cgi121 and Pcc1 synthesized and cloned into pET28(a) plasmid and transformed in Escherichia coli, Pcc1 fused to a hexa-histidine tag, PaSua5 cloned into pET26b; Pyrococcus abyssi [Perrochia 2013]
- Escherichia coli BL21(DE3) cells transformed with a pET21 derivative (Novagen) vector containing the Escherichia coli yrdC gene; Escherichia coli [El Yacoubi 2009]
- His6-tagged YrdC protein overexpressed in Escherichia coli; Escherichia coli [Harris 2011]
- ScSua5 gene amplified by PCR using genomic DNA from Saccharomyces cerevisiae, fused to a hexa-histidine tag at its 3'-end and cloned into pET21d vector and transformed in Escherichia coli; Saccharomyces cerevisiae [Perrochia 2013]
- SDS-PAGE, cloning of ywlC and ydiB as His6 N-fusion proteins and highly expression in Escherichia coli BL21(DE3), because of inclusion bodies construction of N-terminal thioredoxin (trxA) fusion proteins of ydiC and ydiE, which allow good expression and sufficient solubility for in vitro studies; Bacillus subtilis [Lauhon 2012]
- yrdC, yjeE and yeaZ genes from Escherichia coli expressed as N-terminal His6-fusion proteins, YgjD N-terminal as His6-SUMO fusion protein in Escherichia coli; Escherichia coli [Deutsch 2012]

Purification:
- attempts to purify the native forms of YdiC and YdiE by specific cleavage of the fusion proteins with thrombin or Factor Xa protease lead to multiple products, perhaps because the proteins are not completely stable in the cleavage reaction conditions; Bacillus subtilis [Lauhon 2012]
- by Ni-NTA affinity chromatography to a purity of more than 95% by SDS-PAGE; Escherichia coli [Harris 2011]
- gravity-flow chromatography on an Ni-NTA resin column, not associated with tRNAs when purified; Saccharomyces cerevisiae [Perrochia 2013]
- gravity-flow chromatography on an Ni-NTA resin column, PaKEOPS complex co-purified with nucleic acids; Pyrococcus abyssi [Perrochia 2013]
- yrdC protein purified by Ni-NTA affinity chromatography, dialyzed against phosphate-buffered saline and concentrated using a YM-3 Centriprep filter; Escherichia coli [El Yacoubi 2009]

Enzyme: EC 2.7.7.87: L-threonylcarbamoyladenylate synthase.
BRENDA pathways: threonine metabolism
MetaCyc pathways: N6-L-threonylcarbamoyladenosine37-modified tRNA biosynthesis
Protein:
- Escherichia coli, Saccharomyces cerevisiae, Pyrococcus abyssi [Harris 2011, Deutsch 2012, Lin 2010, Perrochia 2013, Harris 2013]
- SUA5 (P32579); Saccharomyces cerevisiae [El Yacoubi 2009]
- tsaC (P45748); Escherichia coli [El Yacoubi 2009]
- ywlC (P39153); Bacillus subtilis, Bacillus subtilis 168 [Lauhon 2012]
Names used:
- N6-threonylcarbamoyltransferase; Escherichia coli [Harris 2013]
- PaKEOPS (protein complex consisting of Kae1, Bud32, Cgi121 and Pcc1); Pyrococcus abyssi [Perrochia 2013]
- PaSua5; Pyrococcus abyssi [Perrochia 2013]
- ScKEOPS (protein complex); Saccharomyces cerevisiae [Perrochia 2013]
- ScSua5; Saccharomyces cerevisiae [Perrochia 2013]
- SUA5; Saccharomyces cerevisiae [El Yacoubi 2009]
- Sua5 protein; Saccharomyces cerevisiae [Lin 2010]
- YrdC; Escherichia coli [El Yacoubi 2009, Harris 2011, Deutsch 2012, Harris 2013]
- YwlC; Bacillus subtilis [Lauhon 2012]

References:
[Lauhon 2012] Lauhon, C.T. Mechanism of N6-threonylcarbamoyladenonsine (t6A) biosynthesis: isolation and characterization of the intermediate threonylcarbamoyl-AMP (2012), Biochemistry, 51, 8950-8963.
[El Yacoubi 2009] El Yacoubi, B.; Lyons, B.; Cruz, Y.; Reddy, R.; Nordin, B.; Agnelli, F.; Williamson, J.R.; Schimmel, P.; Swairjo, M.A.; Crecy-Lagard, V. The universal YrdC/Sua5 family is required for the formation of threonylcarbamoyladenosine in tRNA (2009), Nucleic Acids Res., 37, 2894-2909.
[Harris 2011] Harris, K.A.; Jones, V.; Bilbille, Y.; Swairjo, M.A.; Agris, P.F. YrdC exhibits properties expected of a subunit for a tRNA threonylcarbamoyl transferase (2011), RNA, 17, 1678-1687.
[Deutsch 2012] Deutsch, C.; El Yacoubi, B.; de Crecy-Lagard, V.; Iwata-Reuyl, D. Biosynthesis of threonylcarbamoyl adenosine (t6A), a universal tRNA nucleoside (2012), J. Biol. Chem., 287, 13666-13673.
[Lin 2010] Lin, C.A.; Ellis, S.R.; True, H.L. The Sua5 protein is essential for normal translational regulation in yeast (2010), Mol. Cell. Biol., 30, 354-363.
[Perrochia 2013] Perrochia, L.; Crozat, E.; Hecker, A.; Zhang, W.; Bareille, J.; Collinet, B.; van Tilbeurgh, H.; Forterre, P.; Basta, T. In vitro biosynthesis of a universal t6A tRNA modification in Archaea and Eukarya (2013), Nucleic Acids Res., 41, 1953-1964.
[Harris 2013] Harris, K.A.; Shekhtman, A.; Agris, P.F. Specific RNA-protein interactions detected with saturation transfer difference NMR (2013), RNA Biol., 10, 1307-1311.